Arabidopsis thaliana: enzymatic reactions outside pathways, EC 1.23

Source: AraCyc

Reactions:
- violaxanthin + L-ascorbate => zeaxanthin + dehydroascorbate + H2O (EC 1.23.5.1; RXN-13185)
   enzyme: violaxanthin de-epoxidase, encoded by AT2G21860
